Pathway figure: Schematic diagram of Ca2+ homeostasis regulation
Paper: Gene expression regulation by Ca2+ signaling: an updated systematic review. Meng Zou, et al. Cell Mol Biol Lett. 2026;31(NA). PMC13041220, F1

Caption: The schematic diagram of Ca2+ homeostasis regulation. Ca2+ homeostasis is rigorously orchestrated across cellular compartments by the specialized Ca2+ toolkits. Extracellular Ca2+ enters the cytosol through Ca2+-permeable channels and exchangers, while cytosolic Ca2+ is extruded via pumps or sequestered within Ca2+ stores (e.g., endoplasmic reticulum (ER) by SERCAs, mitochondria (Mito) by MUC, and Golgi apparatus (Go) by SPCA) and other subcellular microdomains. This compartmentalization maintains the resting cytosolic Ca2+ concentration at approximately 100 nM, which can transiently rise to 1 μM-mM levels upon stimulation. Such spatiotemporal regulation is mediated by coordinated actions of Ca2+ toolkits, which orchestrate Ca2+ influx, efflux, storage, and recycling. Nuclear Ca2+ homeostasis is governed by nuclear pore complexes (NPCs) and nuclear Ca2+ toolkits such as envelope channels (e.g., IP3R) and Ca2+-binding proteins (e.g., SII and ChB). Store-operated Ca2+ entry (SOCE) through TRP/ORAI channels elevates both cytosolic and nuclear Ca2+, while NPCs enable passive diffusion to buffer transient Ca2+ fluctuations. Crosstalk between cytosolic and nuclear compartments further integrates Ca2+ signals. Lys lysosomes, TRP Transient receptor potential, PMCA Plasma membrane Ca2+ ATPase, SERCA Sarco/Endoplasmic Reticulum Ca2+ ATPase, SPCA Secretory pathway Ca2+-ATPase, MCU mitochondrial Ca2+ uniporter, STIM Stromal interaction molecule, IP3R Inositol 1,4,5-trisphosphate receptor, SII Secretogranin II, ChB Chromogranins B
